# Aureusidin
KEGG compound C08576

## Properties
Formula: C15H10O6
Exact mass: 286.0477
Mol weight: 286.24

## Reactions
Naringenin chalcone + Oxygen <=> Aureusidin + H2O (R07224, EC 1.21.3.6)
2 Eriodictyol chalcone + Oxygen <=> 2 Aureusidin + 2 H2O (R07225, EC 1.21.3.6)
Aureusidin <=> Bracteatin (R08011)

## Classification
Lipids > PK  Polyketides > PK12 Flavonoids > PK1213 Aurone flavonoids
Phytochemical compounds > Flavonoids > Flavonoids > Aurones

## Cross-references
CAS: 38216-54-5
PubChem: 10769
ChEBI: 18149
LIPIDMAPS: LMPK12130041
J-GLOBAL: J37.389C
